Oxytetracycline
Brachionus koreanus, Comparative Toxicogenomics Database, MeSH D010118

Oxytetracycline results in decreased expression of mRNA:
- ACHE (PMID 24028855)
